iECP_1309: genome-scale metabolic model of Escherichia coli 536
A model in the BiGG Models knowledgebase.

The model has 2739 reactions, 1941 metabolites and 1308 genes. Metabolites by compartment: cytosol 1081, periplasm 475, extracellular space 385.

Subsystems (reactions, genes):
- Extracellular exchange: 384, 0
- Transport, Inner Membrane: 325, 230
- Transport, Outer Membrane Porin: 271, 6
- Glycerophospholipid Metabolism: 246, 24
- Cofactor and Prosthetic Group Biosynthesis: 228, 180
- Alternate Carbon Metabolism: 174, 151
- Nucleotide Salvage Pathway: 140, 77
- Cell Envelope Biosynthesis: 132, 49
- Inorganic Ion Transport and Metabolism: 119, 76
- Lipopolysaccharide Biosynthesis / Recycling: 56, 43
- Membrane Lipid Metabolism: 52, 15
- Oxidative Phosphorylation: 52, 92
- Transport, Outer Membrane: 46, 24
- Arginine and Proline Metabolism: 41, 39
- Murein Recycling: 37, 28
- Unassigned: 27, 33
- Purine and Pyrimidine Biosynthesis: 26, 22
- Reactions with no subsystem: 24, 27
- Tyrosine, Tryptophan, and Phenylalanine Metabolism: 23, 24
- tRNA Charging: 22, 23
- Glycolysis/Gluconeogenesis: 22, 32
- Transport Outer Membrane Porin: 21, 6
- Threonine and Lysine Metabolism: 19, 19
- Valine, Leucine, and Isoleucine Metabolism: 16, 15
- Transport: 15, 14
- Murein Biosynthesis: 15, 10
- Citric Acid Cycle: 14, 21
- Methionine Metabolism: 14, 13
- Glycine and Serine Metabolism: 14, 15
- Cysteine Metabolism: 13, 24
- Pentose Phosphate Pathway: 12, 13
- Pyruvate Metabolism: 11, 27
- Transport Inner Membrane: 11, 5
- Alanine and Aspartate Metabolism: 10, 13
- Histidine Metabolism: 10, 9
- Methylglyoxal Metabolism: 9, 8
- Nitrogen Metabolism: 9, 14
- Folate Metabolism: 9, 10
- Lipopolysaccharide Biosynthesis,  Recycling: 9, 5
- Anaplerotic Reactions: 8, 10
- Intracellular demand: 7, 0
- Transport; Inner Membrane: 7, 1
- Glutamate Metabolism: 6, 9
- Biomass and maintenance functions: 4, 1
- Glyoxylate Metabolism: 4, 4
- Alternate Carbon source: 4, 6
- Exchange: 3, 3
- Lysine Metabolism: 3, 3
- iron metabolism: 2, 2
- penicillin breakdown: 2, 4
- Lipopolysaccharide Biosynthesis Recycling: 2, 6
- Histidine metabolism: 1, 0
- Translation: 1, 1
- Transport Outer Membrane: 1, 5
- Benzoate degradation: 1, 1
- siderophore biosynthesis: 1, 1
- purine metabolism: 1, 1
- Aromatic Acid Breakdown: 1, 4
- Tranpsort, Inner Membrane: 1, 1
- Tryptophan metabolism: 1, 1

Biomass reaction E. coli biomass objective function (iJO1366) - WT - with 53.95 GAM estimate: 0.000223 10-Formyltetrahydrofolate [cytosol] + 0.000223 2-Demethylmenaquinol 8 [cytosol] + 2.5e-05 [2Fe-2S] iron-sulfur cluster [cytosol] + 0.000248 [4Fe-4S] iron-sulfur cluster [cytosol] + 0.000223 5-Methyltetrahydrofolate [cytosol] + 0.000279 Acetyl-CoA [cytosol] + 0.000223 Adenosylcobalamin [cytosol] + 0.499149 L-Alanine [cytosol] + 0.000223 S-Adenosyl-L-methionine [cytosol] + 0.28742 L-Arginine [cytosol] + 0.234232 L-Asparagine [cytosol] + 0.234232 L-Aspartate [cytosol] + 54.12 ATP [cytosol] + 0.000116 Bis-molybdopterin guanine dinucleotide [cytosol] + 2e-06 Biotin [cytosol] + 0.004952 Calcium [cytosol] + 0.000223 Chorismate [cytosol] + 0.004952 Chloride [cytosol] + 0.002944 Cardiolipin (tetrahexadecanoyl, n-C16:0) [periplasm] + 0.00229 Cardiolipin (tetrahexadec-9-enoyl, n-C16:1) [periplasm] + 0.00118 Cardiolipin (tetraoctadec-11-enoyl, n-C18:1) [periplasm] + 0.000168 Coenzyme A [cytosol] + 2.4e-05 Co2+ [cytosol] + 0.008151 Core oligosaccharide lipid A [extracellular space] + 0.129799 CTP [cytosol] + 0.000674 Copper [cytosol] + 0.088988 L-Cysteine [cytosol] + 0.024805 DATP [cytosol] + 0.025612 DCTP [cytosol] + 0.025612 DGTP [cytosol] + 0.024805 DTTP [cytosol] + 0.000223 Enterochelin [cytosol] + 0.000223 Flavin adenine dinucleotide oxidized [cytosol] + 0.006388 Fe2+ [cytosol] + 0.007428 Iron (Fe3+) [cytosol] + 0.255712 L-Glutamine [cytosol] + 0.255712 L-Glutamate [cytosol] + 0.595297 Glycine [cytosol] + 0.154187 Glycogen [cytosol] + 0.000223 Reduced glutathione [cytosol] + 0.209121 GTP [cytosol] + 48.7529 H2O [cytosol] + 0.000223 Heme O [cytosol] + 0.092056 L-Histidine [cytosol] + 0.282306 L-Isoleucine [cytosol] + 0.18569 Potassium [cytosol] + 0.437778 L-Leucine [cytosol] + 3e-06 Lipoate (protein bound) [cytosol] + 0.333448 L-Lysine [cytosol] + 3.1e-05 Malonyl CoA [cytosol] + 0.149336 L-Methionine [cytosol] + 0.008253 Magnesium [cytosol] + 0.000223 5,10-Methylenetetrahydrofolate [cytosol] + 0.000658 Manganese [cytosol] + 7e-06 Molybdate [cytosol] + 7e-06 Molybdopterin cytosine dinucleotide [cytosol] + 7e-06 Molybdopterin guanine dinucleotide [cytosol] + 0.000223 Menaquinol 8 [cytosol] + 0.001345 Two linked disacharide tripeptide murein units (uncrosslinked, middle of chain) [periplasm] + 0.000605 Two disacharide linked murein units, tripeptide crosslinked tetrapeptide (A2pm->D-ala) (middle of chain) [periplasm] + 0.005381 Two linked disacharide tetrapeptide murein units (uncrosslinked, middle of chain) [periplasm] + 0.005448 Two disacharide linked murein units, tetrapeptide corsslinked tetrapeptide (A2pm->D-ala) (middle of chain) [periplasm] + 0.000673 Three disacharide linked murein units (tetrapeptide crosslinked tetrapeptide (A2pm->D-ala) & tetrapeptide corsslinked tetrapeptide (A2pm->D-ala)) (middle of chain) [periplasm] + 0.001787 Nicotinamide adenine dinucleotide [cytosol] + 4.5e-05 Nicotinamide adenine dinucleotide - reduced [cytosol] + 0.000112 Nicotinamide adenine dinucleotide phosphate [cytosol] + 0.000335 Nicotinamide adenine dinucleotide phosphate - reduced [cytosol] + 0.012379 Ammonium [cytosol] + 0.000307 Nickel [cytosol] + 0.012366 Phosphatidylethanolamine (dihexadecanoyl, n-C16:0) [cytosol] + 0.031798 Phosphatidylethanolamine (dihexadecanoyl, n-C16:0) [periplasm] + 0.009618 Phosphatidylethanolamine (dihexadec-9enoyl, n-C16:1) [cytosol] + 0.024732 Phosphatidylethanolamine (dihexadec-9enoyl, n-C16:1) [periplasm] + 0.004957 Phosphatidylethanolamine (dioctadec-11-enoyl, n-C18:1) [cytosol] + 0.012747 Phosphatidylethanolamine (dioctadec-11-enoyl, n-C18:1) [periplasm] + 0.005707 Phosphatidylglycerol (dihexadecanoyl, n-C16:0) [cytosol] + 0.004892 Phosphatidylglycerol (dihexadecanoyl, n-C16:0) [periplasm] + 0.004439 Phosphatidylglycerol (dihexadec-9-enoyl, n-C16:1) [cytosol] + 0.003805 Phosphatidylglycerol (dihexadec-9-enoyl, n-C16:1) [periplasm] + 0.002288 Phosphatidylglycerol (dioctadec-11-enoyl, n-C18:1) [cytosol] + 0.001961 Phosphatidylglycerol (dioctadec-11-enoyl, n-C18:1) [periplasm] + 0.180021 L-Phenylalanine [cytosol] + 0.000223 Protoheme [cytosol] + 0.214798 L-Proline [cytosol] + 0.03327 Putrescine [cytosol] + 0.000223 Pyridoxal 5'-phosphate [cytosol] + 0.000223 Ubiquinol-8 [cytosol] + 0.000223 Riboflavin [cytosol] + 0.209684 L-Serine [cytosol] + 0.000223 Siroheme [cytosol] + 0.004126 Sulfate [cytosol] + 0.006744 Spermidine [cytosol] + 9.8e-05 Succinyl-CoA [cytosol] + 0.000223 5,6,7,8-Tetrahydrofolate [cytosol] + 0.000223 Thiamine diphosphate [cytosol] + 0.246506 L-Threonine [cytosol] + 0.055234 L-Tryptophan [cytosol] + 0.133993 L-Tyrosine [cytosol] + 5.5e-05 Undecaprenyl diphosphate [cytosol] + 0.140101 UTP [cytosol] + 0.411184 L-Valine [cytosol] + 0.000324 Zinc [cytosol] => 53.95 ADP [cytosol] + 53.95 H+ [cytosol] + 53.9459 Phosphate [cytosol] + 0.749831 Diphosphate [cytosol]

Biomass reaction E. coli biomass objective function (iJO1366) - core - with 53.95 GAM estimate: 0.000223 10-Formyltetrahydrofolate [cytosol] + 2.6e-05 [2Fe-2S] iron-sulfur cluster [cytosol] + 0.000223 2-Octaprenyl-6-hydroxyphenol [cytosol] + 0.00026 [4Fe-4S] iron-sulfur cluster [cytosol] + 0.513689 L-Alanine [cytosol] + 0.000223 S-Adenosyl-L-methionine [cytosol] + 0.295792 L-Arginine [cytosol] + 0.241055 L-Asparagine [cytosol] + 0.241055 L-Aspartate [cytosol] + 54.1248 ATP [cytosol] + 0.000122 Bis-molybdopterin guanine dinucleotide [cytosol] + 2e-06 Biotin [cytosol] + 0.005205 Calcium [cytosol] + 0.005205 Chloride [cytosol] + 0.000576 Coenzyme A [cytosol] + 2.5e-05 Co2+ [cytosol] + 0.133508 CTP [cytosol] + 0.000709 Copper [cytosol] + 0.09158 L-Cysteine [cytosol] + 0.026166 DATP [cytosol] + 0.027017 DCTP [cytosol] + 0.027017 DGTP [cytosol] + 0.026166 DTTP [cytosol] + 0.000223 Flavin adenine dinucleotide oxidized [cytosol] + 0.006715 Fe2+ [cytosol] + 0.007808 Iron (Fe3+) [cytosol] + 0.26316 L-Glutamine [cytosol] + 0.26316 L-Glutamate [cytosol] + 0.612638 Glycine [cytosol] + 0.215096 GTP [cytosol] + 48.6015 H2O [cytosol] + 0.094738 L-Histidine [cytosol] + 0.290529 L-Isoleucine [cytosol] + 0.195193 Potassium [cytosol] + 0.019456 KDO(2)-lipid IV(A) [extracellular space] + 0.450531 L-Leucine [cytosol] + 0.343161 L-Lysine [cytosol] + 0.153686 L-Methionine [cytosol] + 0.008675 Magnesium [cytosol] + 0.000223 5,10-Methylenetetrahydrofolate [cytosol] + 0.000691 Manganese [cytosol] + 7e-06 Molybdate [cytosol] + 0.013894 Two disacharide linked murein units, pentapeptide crosslinked tetrapeptide (A2pm->D-ala) (middle of chain) [periplasm] + 0.001831 Nicotinamide adenine dinucleotide [cytosol] + 0.000447 Nicotinamide adenine dinucleotide phosphate [cytosol] + 0.013013 Ammonium [cytosol] + 0.000323 Nickel [cytosol] + 0.017868 Phosphatidylethanolamine (dihexadecanoyl, n-C16:0) [cytosol] + 0.045946 Phosphatidylethanolamine (dihexadecanoyl, n-C16:0) [periplasm] + 0.054154 Phosphatidylethanolamine (dihexadec-9enoyl, n-C16:1) [cytosol] + 0.02106 Phosphatidylethanolamine (dihexadec-9enoyl, n-C16:1) [periplasm] + 0.185265 L-Phenylalanine [cytosol] + 0.000223 Protoheme [cytosol] + 0.221055 L-Proline [cytosol] + 0.000223 Pyridoxal 5'-phosphate [cytosol] + 0.000223 Riboflavin [cytosol] + 0.215792 L-Serine [cytosol] + 0.000223 Siroheme [cytosol] + 0.004338 Sulfate [cytosol] + 0.000223 5,6,7,8-Tetrahydrofolate [cytosol] + 0.000223 Thiamine diphosphate [cytosol] + 0.253687 L-Threonine [cytosol] + 0.056843 L-Tryptophan [cytosol] + 0.137896 L-Tyrosine [cytosol] + 5.5e-05 Undecaprenyl diphosphate [cytosol] + 0.144104 UTP [cytosol] + 0.423162 L-Valine [cytosol] + 0.000341 Zinc [cytosol] => 53.95 ADP [cytosol] + 53.95 H+ [cytosol] + 53.9457 Phosphate [cytosol] + 0.773903 Diphosphate [cytosol]